L-valine biosynthesis in Acinetobacter baumannii (strain AB0057)

Class: Amino-acid biosynthesis

Sub-pathway: L-valine from pyruvate
Step 2 of 4: Ketol-acid reductoisomerase (NADP(+)), gene ilvC (AB57_0626), UniProt B7I5I9, EC 1.1.1.86
  (2R)-2,3-dihydroxy-3-methylbutanoate + NADP(+) = (2S)-2-acetolactate + NADPH + H(+) [RHEA:22068]
  (2R,3R)-2,3-dihydroxy-3-methylpentanoate + NADP(+) = (S)-2-ethyl-2-hydroxy-3-oxobutanoate + NADPH + H(+) [RHEA:13493]
  Cofactors: Mg(2+)
  Function: Involved in the biosynthesis of branched-chain amino acids (BCAA). Catalyzes an alkyl-migration followed by a ketol-acid reduction of (S)-2-acetolactate (S2AL) to yield (R)-2,3-dihydroxy-isovalerate. In the isomerase reaction, S2AL is rearranged via a Mg-dependent methyl migration to produce 3-hydroxy-3-methyl-2-ketobutyrate (HMKB). In the reductase reaction, this 2-ketoacid undergoes a metal-dependent reduction by NADPH to yield (R)-2,3-dihydroxy-isovalerate.
  Evidence for the pathway: by sequence model
Step 3 of 4: Dihydroxy-acid dehydratase, gene ilvD (AB57_3911), UniProt B7I2C2, EC 4.2.1.9
  (2R)-2,3-dihydroxy-3-methylbutanoate => 3-methyl-2-oxobutanoate + H2O [RHEA:24809]
  (2R,3R)-2,3-dihydroxy-3-methylpentanoate => (S)-3-methyl-2-oxopentanoate + H2O [RHEA:27694]
  Cofactors: [2Fe-2S] cluster, Mg(2+)
  Evidence for the pathway: by sequence model
